MNXR144377: acyl-CoA hydrolase

Reaction: 2-hydroxybutanoate (MNXM1363880) + 5 H(+) (MNXM1) + CoA (MNXM727276) = 2-Hydroxybutyryl-CoA (MNXM164140) + H2O (WATER)
Mass and charge balanced.
Compounds:
- 2-hydroxybutanoate (MNXM1363880; chebi:64552), C4H7O3, charge -1, SMILES CCC(O)C(=O)[O-]
- H(+) (MNXM1; mnx:PROTON), H, charge 1, SMILES [H+]
- CoA (MNXM727276; chebi:57287), C21H32N7O16P3S, charge -4, SMILES CC(C)(COP(=O)([O-])OP(=O)([O-])OC[C@H]1O[C@@H](N2C=NC3=C2N=CN=C3N)[C@H](O)[C@@H]1OP(=O)([O-])[O-])[C@@H](O)C(=O)NCCC(=O)NCCS
- 2-Hydroxybutyryl-CoA (MNXM164140; sabiorkM:26228), C25H42N7O18P3S, charge 0, SMILES CCC(O)C(=O)SCCN=C(O)CCN=C(O)C(O)C(C)(C)COP(=O)(O)OP(=O)(O)OC[C@H]1O[C@@H](N2C=NC3=C(N)N=CN=C32)[C@H](O)[C@@H]1OP(=O)(O)O
- H2O (WATER; mnx:WATER), H2O, charge 0, SMILES [H]O[H]
EC numbers: 3.1.2; 3.1.2.20 (acyl-CoA hydrolase)

The same reaction in each source database:
- SABIO-RK 12807: H2O + 2-Hydroxybutyryl-CoA = Coenzyme A + 2-Hydroxybutyrate
